Possible Homo sapiens genes, matched automatically to the figure's text: CGAS, IRF3, TBK1, TNF, OPTN, C9orf72
Possible Mus musculus genes, matched automatically to the figure's text: Cgas, Irf3, Tbk1, Tnf, Optn, C9orf72

Caption: Overview of the STING pathway, the involvement of C9orf72 and its relation to C9 ALS/FTD. Cytosolic (mislocalized) TDP-43 species and/or DPR proteins cause mitochondrial damage and lead to the increased production and release of toxic ROS and mitochondrial DNA (mtDNA). cGAS, which is a cytosolic DNA sensor, binds the mtDNA and catalyzes the production of cGAMP which in turn results in stimulator of interferon genes (STING) protein dimerization. STING dimers are able to translocate to the Golgi, where they bind and activate TANK binding kinase 1 (TBK1). This complex will then phosphorylate inhibitor of NF-κBα (IκBα) and interferon regulatory factor 3 (IRF3) and cause both transcription factors to localize to the nucleus and promote the transcription of proinflammatory cytokines and type I interferons. The active STING-TBK1 signalosome is involved in autophagosome formation, an initial step in the process of autophagy. Interestingly, STING is degraded itself by autophagy and thus has an elegant self-regulatory mechanism to control its levels and the activation of the STING-based immune response. Moreover, as C9orf72 is also involved in endolysosomal trafficking and autophagy, reduced levels of the C9orf72 protein may cause a delay or failure of STING degradation and a hyperactivation of the type I interferon response. ATP: adenosine triphosphate; cGAS: cyclic guanosine monophosphate–adenosine monophosphate (cGAMP) synthase; GTP: guanosine triphosphate; IL-6: interleukin 6; IRF3: interferon regulatory factor 3; mtDNA: mitochondrial DNA; NFκB: nuclear factor-κB; OPTN: optineurin; P: phosphorylation; P62: sequestome 1/ ubiquitin-binding protein p62; STING: stimulator of interferon genes; TBK1: TANK binding kinase 1; TDP-43: TAR DNA-binding protein 43; TNF: tumor necrosis factor
Paper: The role of inflammation in neurodegeneration: novel insights into the role of the immune system in C9orf72 HRE-mediated ALS/FTD. Pegah Masrori, et al. Mol Neurodegener. 2022;17:22. PMC8932121, F4
Pathway figure: Inflammation in neurodegeneration: novel insights into the role of the immune system in C9orf72 HRE-mediated ALS/FTD
